Organism: Homo sapiens
Cofactors: Fe3+
EC: 1.13.11.33; 1.13.11.31

## Reactions catalysed
Arachidonic acid + Oxygen => 15(S)-HPETE

## Function
Converts arachidonic acid to 15S-hydroperoxyeicosatetraenoic acid. Also acts on C-12 of arachidonate as well as on linoleic acid.

Enzyme or complex: Arachidonate 15-lipoxygenase (ALOX15, UniProt P16050)